Organism: Mycobacterium sp. (strain JLS)

Member: 2-succinyl-5-enolpyruvyl-6-hydroxy-3-cyclohexene-1-carboxylate synthase, gene menD (Mjls_0745), UniProt A3PUH9, EC 2.2.1.9
  isochorismate + 2-oxoglutarate + H(+) = 5-enolpyruvoyl-6-hydroxy-2-succinyl-cyclohex-3-ene-1-carboxylate + CO2 [RHEA:25593]
  Cofactors: Mg(2+), Mn(2+), thiamine diphosphate
  Function: Catalyzes the thiamine diphosphate-dependent decarboxylation of 2-oxoglutarate and the subsequent addition of the resulting succinic semialdehyde-thiamine pyrophosphate anion to isochorismate to yield 2-succinyl-5-enolpyruvyl-6-hydroxy-3-cyclohexene-1-carboxylate (SEPHCHC).
  Evidence for the pathway: by sequence model

Sub-pathway: menaquinol from 1,4-dihydroxy-2-naphthoate
Step 2 of 2: Demethylmenaquinone methyltransferase, gene menG (Mjls_0757), UniProt A3PUJ1, EC 2.1.1.163
  a 2-demethylmenaquinol + S-adenosyl-L-methionine = a menaquinol + S-adenosyl-L-homocysteine + H(+) [RHEA:42640]
  Evidence for the pathway: by sequence model

Pathway: menaquinone biosynthesis (quinol/quinone metabolism) in Mycobacterium sp. (strain JLS).
